# DNAAF10
Organism: Homo sapiens
Identifier: Q96MX6
Protein name: Dynein axonemal assembly factor 10

Regulation collected from pathway and interaction resources:
AR (Androgen receptor) regulates transcription of DNAAF10 [HTRIdb; PMID 20610535]
FOXP3 (Forkhead box protein P3) regulates transcription of DNAAF10 [HTRIdb; PMID 20554955]
Binding partners, no direction known: RPAP3 [HINT, IntAct, SPIKE; PMID 18538670, 33961781]

Intercellular roles and location: intracellular